# TNC mutation
KEGG variant 3371v1, Homo sapiens
Type: Loss of function
Gene: TNC  tenascin C

Variations
- mutations; OmimVar: 187380

Networks
- Integrin signaling (nt06548)

Diseases
- Deafness, autosomal dominant (H00604)

References
- Zhao Y et al. Exome sequencing and linkage analysis identified tenascin-C (TNC) as a novel causative gene in nonsyndromic hearing loss. PLoS One 8:e69549 (2013) doi:10.1371/journal.pone.0069549
